inorganic phosphate transporter, PiT family
KEGG ortholog K03306
Symbol: TC.PIT

[Functional classification]
* KEGG Orthology (KO) > Not Included in Pathway or Brite > Unclassified: signaling and cellular processes > Transport

[Genes in model organisms]
* Bacillus subtilis subsp. subtilis 168: pit
* Mycobacterium tuberculosis H37Rv: pitA, pitB
* Pseudomonas aeruginosa PAO1: PA0450, PA5207

[Cross-references]
* COG: COG0306
* GO: 0005315
* TC: 2.A.20
